CRY1: pathway-derived functional interactions
Reactome functional interaction network. Organism: Homo sapiens.

CRY1 acts on [catalysis, shared input] RPS27A, UBA52, UBB, UBC, UBE2D1.
CRY1 is acted on by [activation, catalysis, inhibition, same complex, shared input] CLOCK.
CRY1 is acted on by [activation] CSNK2A1, CSNK2A2, CSNK2B.
CRY1 is acted on by [catalysis] ADRM1, PSMA1, PSMA2, PSMA3, PSMA4, PSMA5, PSMA6, PSMA7, PSMB1, PSMB2, PSMB3, PSMB4, PSMB5, PSMB6, PSMB7, PSMC1, PSMC2, PSMC3, PSMC4, PSMC5, PSMC6, PSMD1, PSMD11, PSMD12, PSMD13, PSMD14, PSMD2, PSMD3, PSMD6, PSMD7, PSMD8, SEM1.
CRY1 is functionally linked, without direction, to [same complex, same reaction, shared input] BMAL1, PER1.
CRY1 is functionally linked, without direction, to [same complex, shared input] CREBBP, CRY2, CSNK1D, CSNK1E, CUL1, FBXL21P, FBXL3, KMT2A, NPAS2, PER2, PER3, RBX1, SKP1.
CRY1 is functionally linked, without direction, to [same reaction] DELEC1, NR1D1, TIMELESS.
CRY1 is inhibited by (-) [inhibition] PPP1CA, PPP1CB, PPP1CC.